MNXR108963: ATP:[hydroxymethylglutaryl-CoA reductase (NADPH)] phosphotransferase

Reaction: [Hydroxymethylglutaryl-CoA reductase (NADPH)] + H(+) + ATP = ADP + [Hydroxymethylglutaryl-CoA reductase (NADPH)] phosphate
Mass and charge balanced.
EC numbers: 2.7.11.31 ([hydroxymethylglutaryl-CoA reductase (NADPH)] kinase)

The same reaction in each source database:
- KEGG R04555 (ATP:[hydroxymethylglutaryl-CoA reductase (NADPH)] phosphotransferase): ATP + [Hydroxymethylglutaryl-CoA reductase (NADPH)] <=> ADP + [Hydroxymethylglutaryl-CoA reductase (NADPH)] phosphate
- ModelSEED rxn06725 (ATP:[hydroxymethylglutaryl-CoA reductase (NADPH)] phosphotransferase; R04555): ATP + [Hydroxymethylglutaryl-CoA reductase (NADPH)] = ADP + H+ + [Hydroxymethylglutaryl-CoA reductase (NADPH)] phosphate
